Organism: Homo sapiens
Source: PhosphoSitePlus regulatory sites

Modified sites with a known effect (1):
- S9 phosphorylation: LSRLRVVsTTCTLAC | function: intracellular localization; enzymatic activity, induced | process: carcinogenesis, induced | PMID 38263319

Protein: ME2 (malic enzyme 2)
Protein type: Carbohydrate Metabolism - pyruvate; EC 1.1.1.38; Mitochondrial; Oxidoreductase
UniProt: P23368
